# Agtr1b
Organism: Mus musculus
Protein name: Type-1 angiotensin II receptor B

Receptors in cell-cell communication lists:
Hras (GTPase HRas): listed by Baccin 2020, OmniPath ligrecextra; membrane ligand; curators' verdict: not expressed; PMID 8753867